Automatic matches of the figure's words to Homo sapiens gene names (unchecked): INSR, TUBB, ERBB2, PRKCD, ITGB4, SRC, EGFR, IRS2, GRB2, SORBS3, PLCG1, PDGFRB, PTPRC, SOCS1, DNM1, WAS, IRS1, PTPRE, YWHAZ, CRK, LCK, TSC2, PRKCA, PRKCI, HSPA1A, PTK2, YWHAQ, LYN, YWHAB, ACTB, CSNK2A1, LMNA, KHDRBS1, HDAC2, GMFB, MAPK1, TOP2A, STMN1, PTPN11, BCR, CHUK, HSP90AA1, CREBBP, JUN, JAK1, SHC1, MAPK14, CASP3, STAT3, FOS, ELK1, ETS1, CREB1

Caption: An ER signaling pathway network identified by IMPALA using Loi breast cancer gene expression data. The gene color represents the log2(x)-fold change of gene expression between early and late recurrence groups of patients in the Loi dataset (red: over-expressed in ‘early recurrence’ group; green: over-expressed in ‘late recurrence’ group). Gene’s size is proportional to the probability (sampling frequency) estimated by GIST.
Paper: Identifying intracellular signaling modules and exploring pathways associated with breast cancer recurrence. Xi Chen, et al. Sci Rep. 2021;11:385. PMC7801429, F2
Pathway figure: An ER signaling pathway network identified by IMPALA using Loi breast cancer gene expression data
